Automatic matches of the figure's words to Homo sapiens gene names (unchecked): IGF1, IGF1R, IRS1, MTOR, MSTN, TNF, SMAD2, SMAD3

Caption: Cachexia-related pathways in skeletal muscle: The mTOR (mechanistic Target of Rapamycin) signaling pathway, which is initiated by activated Akt and inhibits the phosphorylation of FoxO, facilitates the process of protein synthesis. The pathways involved in atrophy encompass the myostatin/Activin ligands, which exert their effects through the ACTRII receptor and SMAD 2,3. These ligands impede protein synthesis mediated by Akt and inhibit MyoD and myogenin (genes associated with muscle differentiation). SMAD 2,3 signaling can also become activated by Activin A which is induced by IL-1 and TNF- α). Abbreviations: PI3K (phosphatidylinositol-3-kinase), PIP2 (phosphoinositide-4, 5-biphosphate), PIP3 (phosphoinositide-3,4,5-triphosphate)
Paper: Molecular Mechanisms of Cachexia: A Review. Mahdi Neshan, et al. Cells. 2024 Feb;13(3). PMC10854699, F2
Pathway figure: Cachexia-related pathways in skeletal muscle: The mTOR (mechanistic Target of Rapamycin) signaling pathway, which is initiated by activated Akt and inhibits the phosphorylation of FoxO, facilitates the process of protein synthesis
